Pathway: S-adenosyl-L-methionine biosynthesis
Organism: Yersinia pestis bv. Antiqua (strain Angola)

Class: Amino-acid biosynthesis

Sub-pathway: S-adenosyl-L-methionine from L-methionine
Step 1 of 1: S-adenosylmethionine synthase, gene metK (YpAngola_A3347), UniProt A9R314, EC 2.5.1.6
  L-methionine + ATP + H2O = S-adenosyl-L-methionine + phosphate + diphosphate [RHEA:21080]
  Cofactors: Mg(2+), K(+)
  Location: Cytoplasm
  Function: Catalyzes the formation of S-adenosylmethionine (AdoMet) from methionine and ATP. The overall synthetic reaction is composed of two sequential steps, AdoMet formation and the subsequent tripolyphosphate hydrolysis which occurs prior to release of AdoMet from the enzyme.
  Evidence for the pathway: by sequence model
